Scott2024 - Genome-scale metabolic model of Clostridium luticellarii (BioModels MODEL2411260001): Riboflavin metabolism
Organism: Clostridium luticellarii
3 reactions and 2 genes.
The model assigns no subsystems; reactions are grouped by the KEGG pathway of their KEGG reaction, so a group may be only a fragment of its pathway.

- 4-(1-D-Ribitylamino)-5-aminouracil + 3,4-dihydroxy-2-butanone 4-phosphate → 6,7-Dimethyl-8-(1-D-ribityl)lumazine + 2 H2O + Phosphate in the cytosol. Riboflavin synthase (EC 2.5.1.9, 2.5.1.78), encoded by PRR84865.1.
- ATP + Riboflavin → ADP + FMN + H+ in the cytosol. Riboflavin kinase (EC 2.7.1.26), encoded by PRR83343.1.
- ATP + FMN + H+ → Flavin adenine dinucleotide oxidized + Diphosphate in the cytosol. FMN adenylyltransferase (EC 2.7.7.2), encoded by PRR83343.1.